Methimazole
Oryzias latipes, Comparative Toxicogenomics Database, MeSH D008713

Methimazole results in increased expression of mRNA:
- OL-VIT1 (PMID 31066087)

Effects on cell and tissue processes:
- Methimazole affects swim bladder inflation, in Air Sacs (PMID 31066087)
